mafbb (ZFIN:ZDB-GENE-010605-4)
GO-CAM causal activity model. Organism: Danio rerio.

Annotated activities:
- mafbb has sequence-specific DNA binding [PMID 11134968]